Reaction class: C1b-C2a:S0-*:C1b-C2b; C1b-C2b:*-*:C1b+C6a-C2a+C6a
KEGG reaction class RC00747 (atom-type changes at the reaction centre, the different atoms and the matched atoms)

Substrate-product pairs:
Acrylic acid / S,S-Dimethyl-beta-propiothetin

Reactions:
S,S-Dimethyl-beta-propiothetin <=> Dimethyl sulfide + Acrylic acid (R02574)

Orthologs:
dimethylpropiothetin dethiomethylase [EC:4.4.1.3] (K16953)
